Regulated entity: DUSP1
Type: protein
Organism: Homo sapiens
Identifier: P28562
Protein name: Dual specificity protein phosphatase 1

Curated causal relations that act on it:
1. NR3C1 (Glucocorticoid receptor) up-regulates the quantity of DUSP1.
  Evidence (PMID 11742987; Mus musculus, NIH-3T3 cell): Glucocorticoids inhibit MAP kinase via increased expression and decreased degradation of MKP-1 Both induction of MKP-1 expression and inhibition of its degradation are necessary for glucocorticoid-mediated inhibition of Erk-1/2 activation. In NIH-3T3 fibroblasts, although glucocorticoids up-regulate the MKP-1 level, they do not attenuate the proteasomal degradation of this protein and consequently they are unable to inhibit Erk-1/2 activity.
2. EP300 (Histone acetyltransferase p300) up-regulates DUSP1 by acetylation at Lys57 (TIVRRRAkGAMGLEH).
  Evidence (PMID 20626350; Homo sapiens, macrophage): A recent report shows that mkp1 may also be regulated by acetylation. When raw macrophages are stimulated with lps, mkp1 becomes acetylated on lys57 by p300
3. MAPK14 (Mitogen-activated protein kinase 14) up-regulates the activity of DUSP1 by binding.
  Evidence (PMID 11062068; Homo sapiens, HEK-293 cell): Here we have shown that mkp-1 associates directly with p38 map kinase both in vivo and in vitro, and that this interaction enhances the catalytic activity of mkp-1. The point mutation asp-316-->asn in the c-terminus of p38, analogous to the erk2 (extracellular-signal-regulated kinase 2) sevenmaker mutation, dramatically decreases its binding to mkp-1 and substantially compromises its stimulatory effect on the catalytic activity of this phosphatase.
4. RBPJ (Recombining binding protein suppressor of hairless) up-regulates DUSP1 by binding.
  Evidence (PMID 17158101; Mus musculus): Notch induction of mkp-1 depends on an rbp-j-dependent mechanism.
5. MAPK1 (Mitogen-activated protein kinase 1) up-regulates DUSP1 by phosphorylation at Ser359 (SALSYLQsPITTSPS), Ser364 (LQSPITTsPSC).
  Evidence (PMID 10617468; Homo sapiens): Mkp-1 was a target in vivo and in vitro for p42(mapk) or p44(mapk), which phosphorylates mkp-1 on two carboxyl-terminal serine residues, serine 359 and serine 364. This phosphorylation did not modify mkp-1's intrinsic ability to dephosphorylate p44(mapk) but led to stabilization of the protein.
6. MAPK3 (Mitogen-activated protein kinase 3) up-regulates DUSP1 by phosphorylation at Ser359 (SALSYLQsPITTSPS), Ser364 (LQSPITTsPSC).
  Evidence (PMID 10617468; Homo sapiens): Mkp-1 was a target in vivo and in vitro for p42(mapk) or p44(mapk), which phosphorylates mkp-1 on two carboxyl-terminal serine residues, serine 359 and serine 364. This phosphorylation did not modify mkp-1's intrinsic ability to dephosphorylate p44(mapk) but led to stabilization of the protein.
7. PTEN (Phosphatidylinositol 3,4,5-trisphosphate 3-phosphatase and dual-specificity protein phosphatase PTEN) increases the expression of DUSP1 by transcriptional regulation (indirect).
  Evidence (PMID 11494141; Homo sapiens): Defects in PTEN, a tumor suppressor, have been found in cancers arising in a variety of human tissues. To elucidate the tumor-suppressive function of this gene, we have been analysing expression profiles of cancer cells after introduction of exogenous PTEN. Those experiments identified 99 candidate genes that were transcriptionally transactivated. Among them, we report here the further analyses of eight genes, EGR2/Krox-20, BPOZ, APS, HCLS1/HS1, DUSP1/MKP1, NDRG1/Drg1/RTP, NFIL3/E4BP4, and a novel gene (PINK1, PTEN-induced putative kinase).
8. RBPJ/NOTCH (complex: NOTCH1, RBPJ, NOTCH) up-regulates the quantity of DUSP1 by transcriptional regulation (indirect).
  Evidence (PMID 17158101; Mus musculus, skeletal muscle): Our results show that Notch specifically induces expression of MKP-1, a member of the dual-specificity MAPK phosphatase, which directly inactivates p38 to negatively regulate C2C12 myogenesis
9. ERK1/2 (protein family: MAPK3, MAPK1) down-regulates DUSP1 by phosphorylation.
  Evidence (PMID 16286470; Homo sapiens; inferred from 70% family members): The dual-specificity mapk phosphatase mkp-1/cl100/dusp1 is an inducible nuclear protein controlled by p44/42 mapk (erk1/2) in a negative feedback mechanism to inhibit kinase activity. Here, we report on the molecular basis for a novel positive feedback mechanism to sustain erk activation by triggering mkp-1 proteolysis. Active erk2 docking to the def motif (fxfp, residues 339-342) of n-terminally truncated mkp-1 in vitro initiated phosphorylation at the ser(296)/ser(323) domain
10. Gbeta (protein family: GNB5, GNB3, GNB1, GNB2, GNB4) down-regulates DUSP1 by phosphorylation.
  Evidence (PMID 16286470; Homo sapiens; inferred from 70% family members): The dual-specificity mapk phosphatase mkp-1/cl100/dusp1 is an inducible nuclear protein controlled by p44/42 mapk (erk1/2) in a negative feedback mechanism to inhibit kinase activity. Here, we report on the molecular basis for a novel positive feedback mechanism to sustain erk activation by triggering mkp-1 proteolysis. Active erk2 docking to the def motif (fxfp, residues 339-342) of n-terminally truncated mkp-1 in vitro initiated phosphorylation at the ser(296)/ser(323) domain
11. MAPK1 (Mitogen-activated protein kinase 1) down-regulates DUSP1 by phosphorylation at Ser323 (HCSAEAGsPAMAVLD), Ser296 (KQRRSIIsPNFSFMG).
  Evidence (PMID 16286470; Homo sapiens): The dual-specificity mapk phosphatase mkp-1/cl100/dusp1 is an inducible nuclear protein controlled by p44/42 mapk (erk1/2) in a negative feedback mechanism to inhibit kinase activity. Here, we report on the molecular basis for a novel positive feedback mechanism to sustain erk activation by triggering mkp-1 proteolysis. Active erk2 docking to the def motif (fxfp, residues 339-342) of n-terminally truncated mkp-1 in vitro initiated phosphorylation at the ser(296)/ser(323) domain
12. MAPK3 (Mitogen-activated protein kinase 3) down-regulates DUSP1 by phosphorylation at Ser323 (HCSAEAGsPAMAVLD), Ser296 (KQRRSIIsPNFSFMG).
  Evidence (PMID 16286470; Homo sapiens): The dual-specificity mapk phosphatase mkp-1/cl100/dusp1 is an inducible nuclear protein controlled by p44/42 mapk (erk1/2) in a negative feedback mechanism to inhibit kinase activity. Here, we report on the molecular basis for a novel positive feedback mechanism to sustain erk activation by triggering mkp-1 proteolysis. Active erk2 docking to the def motif (fxfp, residues 339-342) of n-terminally truncated mkp-1 in vitro initiated phosphorylation at the ser(296)/ser(323) domain
13. PRKAA2 (5'-AMP-activated protein kinase catalytic subunit alpha-2) destabilizes DUSP1 by phosphorylation at Ser334 (AVLDRGTsTTTVFNF).
  Evidence (PMID 25799226; Homo sapiens, HEK-293 cell): Taken together, these results imply that nicotine acts via AMPKα2 to phosphorylate MKP1 at Ser334, instigating MKP1 ubiquitination and proteasome-mediated degradation.